6-(2-[N-Acetyl-beta-D-glucosaminyl]-alpha-D-mannosyl)-beta-D- mannosyl-R (cpd03011) in ModelSEED biochemistry

formula C20H34NO16R, charge 0, mass 545.0; SMILES *O[C@@H]1O[C@H](CO[C@H]2O[C@H](CO)[C@@H](O)[C@H](O)[C@@H]2O[C@@H]2O[C@H](CO)[C@@H](O)[C@H](O)[C@H]2NC(C)=O)[C@@H](O)[C@H](O)[C@@H]1O

Synonyms: 6-(2-[N-Acetyl-beta-D-glucosaminyl]-alpha-D-mannosyl)-beta-D-mannosyl-R

KEGG C04944

Formed in:
- UDP-N-acetylglucosamine + 6-(alpha-D-Mannosyl)-beta-D-mannosyl-R <=> UDP + H+ + 6-(2-[N-Acetyl-beta-D-glucosaminyl]-alpha-D-mannosyl)-beta-D- mannosyl-R (rxn07222, EC 2.4.1.143)
Consumed in:
- UDP-N-acetylglucosamine + 6-(2-[N-Acetyl-beta-D-glucosaminyl]-alpha-D-mannosyl)-beta-D- mannosyl-R <=> UDP + H+ + 6-(2,6-Bis[N-acetyl-beta-D-glucosaminyl]-alpha-D-mannosyl)-beta-D- mannosyl-R (rxn03187, EC 2.4.1.155)